EC 2.4.2.40: zeatin O-beta-D-xylosyltransferase

Reaction catalysed:
- zeatin + UDP-alpha-D-xylose = O-beta-D-xylosylzeatin + UDP + H(+)
Other names: uridine diphosphoxylose-zeatin xylosyltransferase; zeatin O-xylosyltransferase
Comments:
- Does not act on UDP-glucose (cf. EC 2.4.1.103).
- Formerly EC 2.4.1.204.
Class: Transferases (EC 2.-.-.-) > Glycosyltransferases (EC 2.4.-.-) > Pentosyltransferases (EC 2.4.2.-)
Rhea reactions: zeatin + UDP-alpha-D-xylose = O-beta-D-xylosylzeatin + UDP + H(+) (RHEA:14721)

Swiss-Prot proteins (1 in 1 organisms):
- Phaseolus vulgaris (Kidney bean) (French bean): ZOX1 (P56725)
